Pathway: S-adenosyl-L-methionine biosynthesis
Organism: Methylorubrum extorquens (strain CM4 / NCIMB 13688) (Methylobacterium extorquens)

Class: Amino-acid biosynthesis

Sub-pathway: S-adenosyl-L-methionine from L-methionine
Step 1 of 1: S-adenosylmethionine synthase, gene metK (Mchl_3629), UniProt B7KW92, EC 2.5.1.6
  L-methionine + ATP + H2O = S-adenosyl-L-methionine + phosphate + diphosphate [RHEA:21080]
  Cofactors: Mg(2+), K(+)
  Location: Cytoplasm
  Evidence for the pathway: by sequence model
